A drug

## Properties
* Formula: C35H56N6O6
* Exact mass: 656.4261
* Mol weight: 656.86

## Efficacy
* Antihypertensive, Renin inhibitor

## Targets
* REN

## Pathways of the targets
* Renin-angiotensin system (hsa04614)

## Class
* Cardiovascular agent
* DG01925  Renin-angiotensin system inhibitor
* DG01923  Renin inhibitor
* DG03231  Antihypertensive
* DG01923  Renin inhibitor

This drug is Enalkiren (USAN/INN).
KEGG drug D03738

## Classification
* Drug groups > Cardiovascular agent > DG01925  Renin-angiotensin system inhibitor > DG01923  Renin inhibitor
* Drug groups > Cardiovascular agent > DG03231  Antihypertensive > DG01923  Renin inhibitor
* Target-based classification of drugs > Peptidases and inhibitors > Aspartic peptidases > Pepsin family > REN

## Comment
* Same as: C07466

## Cross-references
* CAS: 113082-98-7
* PubChem: 17397827
* LigandBox: D03738
* NIKKAJI: J397.578I
